Rims4 (MGI:MGI:2674366)
GO-CAM causal activity model. Organism: Mus musculus.

Annotated activities:
- Rims4 acts causally upstream of or within regulation of membrane potential [PMID 20452978]
- Rims4 acts causally upstream of or within regulation of synaptic vesicle exocytosis [GO_REF:0000008]
- Rims4 has transmembrane transporter binding [PMID 20452978]
Other statements:
- Rims4 (located in synaptic membrane) [PMID 20452978]